A drug

Properties
Formula: C16H17N3O7S2
Exact mass: 427.0508
Mol weight: 427.46

Efficacy
Antibacterial, Cell wall biosynthesis inhibitor

Targets
penicillin binding protein

Pathways of the targets
Peptidoglycan biosynthesis (ko00550)

Class
Antibacterial
DG01710  beta-Lactam antibiotic
DG01714  Cephalosporin skeleton group
DG01488  Cephem
DG01775  Second-generation cephalosporin

This drug is Cefoxitin (USAN/INN).
KEGG drug D02345

Classification
Anatomical Therapeutic Chemical (ATC) classification > J ANTIINFECTIVES FOR SYSTEMIC USE > J01 ANTIBACTERIALS FOR SYSTEMIC USE > J01D OTHER BETA-LACTAM ANTIBACTERIALS > J01DC Second-generation cephalosporins > J01DC01 Cefoxitin
Drug groups > Antibacterial > DG01710  beta-Lactam antibiotic > DG01714  Cephalosporin skeleton group > DG01488  Cephem > DG00557  Cefoxitin
Drug groups > Antibacterial > DG01775  Second-generation cephalosporin > DG00557  Cefoxitin
Antimicrobials > Antibacterials > Cell wall biosynthesis inhibitor, beta-lactam > Second-generation cephalosporin

Comment
Same as: C06887
ATC code: J01DC01
Chemical structure group: DG00557
Product (DG00557): D00913<US>

Cross-references
CAS: 35607-66-0
PubChem: 7849404
ChEBI: 209807
PDB-CCD: CFX[PDBj]
LigandBox: D02345
J-GLOBAL: J17.441F
